Reaction: Dehydroalanine <=> 2-Iminopropanoate
KEGG reaction R11100

## Equation
Dehydroalanine <=> 2-Iminopropanoate

## Compounds
  Dehydroalanine (C02218, C3H5NO2)
  2-Iminopropanoate (C20904, C3H5NO2)

## Substrate-product pairs
  Dehydroalanine / 2-Iminopropanoate (RC03355)

## Enzymes
  tryptophanase (EC 4.1.99.1)
  tyrosine phenol-lyase (EC 4.1.99.2)
  L-serine ammonia-lyase (EC 4.3.1.17)
  mimosinase (EC 4.3.3.8)

## Comment
  spontaneous
  subsequently R11099

## Cross-references
  RHEA: 40670
